glnR regulon
Streptomyces coelicolor A3(2), Abasy Atlas

Regulator gene: SCO4159

Activated targets (7):
- SCO2210, glutamine synthetase: strong evidence
- SCO5583, ammonium transporter: strong evidence
- glnA (SCO2198), glutamine synthetase I: strong evidence
- SCO5881, response regulator: strong evidence
- SCO2958: strong evidence
- SCO2473: strong evidence
- SCO2486: strong evidence

Repressed targets (16):
- SCO7164: strong evidence
- SCO7165, sugar-binding integral membrane transport protein: strong evidence
- SCO7166, sugar-transporter integral membrane protein: strong evidence
- SCO7167, secreted sugar-binding protein: strong evidence
- SCO7162: strong evidence
- SCO7163: strong evidence
- SCO0255: strong evidence
- SCO2404: strong evidence
- ectD (SCO1867): weak evidence
- ectA (SCO1864): strong evidence
- ectB (SCO1865): weak evidence
- ectC (SCO1866): weak evidence
- SCO0888: strong evidence
- SCO4683, glutamate dehydrogenase: strong evidence
- actII-4 (SCO5085), actinorhodin cluster activator protein: strong evidence
- ureA (SCO1236): strong evidence

Targets with no stated sign (6):
- SCO2195: strong evidence
- SCO2400: strong evidence
- SCO5584, nitrogen regulatory protein P-II: strong evidence
- glnD (SCO5585), PII uridylyl-transferase: strong evidence
- SCO7155: strong evidence
- SCO1863, hypothetical protein: strong evidence
